A compound

Properties
Formula: C26H53NO7P
Exact mass: 522.3560
Mol weight: 522.67

Classification
Lipids > GP  Glycerophospholipids > GP01 Glycerophosphocholines > GP0105 Monoacylglycerophosphocholines

This compound is 1-Oleoylglycerophosphocholine.
KEGG compound C03916
Also called: 1-Oleoyl-sn-glycero-3-phosphocholine

Cross-references
PubChem: 6645
ChEBI: 182947 28610
LIPIDMAPS: LMGP01050032
3DMET: B04918
NIKKAJI: J2.626.150C
